MIBiG BGC0000580: xanthomonin II, xanthomonin I

Organism: Xanthomonas gardneri ATCC 19865 (NCBI taxon 925777)
Biosynthetic class: ribosomal, RiPP (RiPP type Lasso peptide; peptidases XgaB; precursor peptide XgaA1, core GGPLAGEEIGGFNVPGISEE; other crosslink between residues 1 and 7 (isopeptide bond with threaded tail); precursor peptide XgaA2, core GGPLAGEEMGGITTLGISQD; other crosslink between residues 1 and 7 (isopeptide bond with threaded tail))
Locus: AEQX01000392.1, positions 18047-20900
Annotation: completeness unknown, quality questionable.

Compounds
- xanthomonin II: class Macrocyclic; structure evidence: NMR [doi:10.1002/anie.201309267]
- xanthomonin I: class Macrocyclic; structure evidence: NMR [doi:10.1002/anie.201309267]

Genes, in cluster order
- XgaA1 (XGA_4058, EGD17354.1; 46 aa, + strand): Precursor peptide
- XgaA2 (XGA_4059, EGD17355.1; 48 aa, + strand): Precursor peptide
- XgaB (XGA_4060, EGD17356.1; 224 aa, + strand): Lasso peptidase-RRE fusion protein. predicted role: biosynthetic; domains Lasso_Fused_RRE, PF13471
- XgaC (XGA_4061, EGD17357.1; 577 aa, + strand): Lasso peptide Cyclase. predicted role: biosynthetic; domains Asn_synthase

References: PMID 24446383, doi:10.1002/anie.201309267